Reaction: dTDP-beta-L-rhamnose = dTDP-6-deoxy-beta-L-talose
Mass and charge balanced.
Compounds:
- dTDP-beta-L-rhamnose (MNXM1106112; chebi:57510), C16H24N2O15P2, charge -2, SMILES CC1=CN([C@H]2C[C@H](O)[C@@H](COP(=O)([O-])OP(=O)([O-])O[C@H]3O[C@@H](C)[C@H](O)[C@@H](O)[C@H]3O)O2)C(=O)NC1=O
- dTDP-6-deoxy-beta-L-talose (MNXM737509; chebi:68576), C16H24N2O15P2, charge -2, SMILES CC1=CN([C@H]2C[C@H](O)[C@@H](COP(=O)([O-])OP(=O)([O-])O[C@H]3O[C@@H](C)[C@@H](O)[C@@H](O)[C@H]3O)O2)C(=O)NC1=O

The same reaction in each source database:
- KEGG: dTDP-6-deoxy-beta-L-talose <=> dTDP-L-rhamnose
- MetaCyc: dTDP-beta-L-pneumose = dTDP-beta-L-rhamnose
- Rhea: dTDP-6-deoxy-beta-L-talose = dTDP-beta-L-rhamnose
- ModelSEED: dTDP-6-deoxy-L-talose = dTDP-rhamnose

Names: dTDP-6-deoxy-beta-L-talose 4-epimerase; dTDP-L-rhamnose 4-epimerase
EC numbers: 5.1.3.25 (dTDP-L-rhamnose 4-epimerase)
Source identifiers: KEGG R10279, MetaCyc RXN-13776, Rhea 34451, ModelSEED rxn40124
MetaNetX MNXR113636
